Curated chemical-gene interactions, Comparative Toxicogenomics Database
Organism: Rattus norvegicus

Effects on cell and tissue processes:
- the compound inhibits the reaction [Carbachol results in increased small intestine smooth muscle contraction], in Muscle, Smooth (PMID 37245850)
- nalmefene inhibits the reaction [the compound inhibits the reaction [Carbachol results in increased small intestine smooth muscle contraction]], in Muscle, Smooth (PMID 37245850)
- Naltrexone inhibits the reaction [the compound inhibits the reaction [Carbachol results in increased small intestine smooth muscle contraction]], in Muscle, Smooth (PMID 37245850)

Compound: carfentanil (MeSH C017114)
